EC 2.4.1.141: N-acetylglucosaminyldiphosphodolichol N-acetylglucosaminyltransferase

Class: Transferases (EC 2.-.-.-) > Glycosyltransferases (EC 2.4.-.-) > Hexosyltransferases (EC 2.4.1.-)
Reaction catalysed:
- an N-acetyl-alpha-D-glucosaminyl-diphospho-di-trans,poly-cis-dolichol + UDP-N-acetyl-alpha-D-glucosamine = an N,N'-diacetylchitobiosyl-diphospho-di-trans,poly-cis-dolichol + UDP + H(+)
Rhea reactions: an N-acetyl-alpha-D-glucosaminyl-diphospho-di-trans,poly-cis-dolichol + UDP-N-acetyl-alpha-D-glucosamine = an N,N'-diacetylchitobiosyl-diphospho-di-trans,poly-cis-dolichol + UDP + H(+) (RHEA:23380)
Pathways recorded on its proteins:
- [Isoform 2] (2)
- Protein modification; protein glycosylation (1)

Swiss-Prot proteins (14 in 14 organisms):
- Aspergillus fumigatus (strain ATCC MYA-4609 / CBS 101355 / FGSC A1100 / Af293) (Neosartorya fumigata): alg13 (Q4WQN1)
- Candida albicans (strain SC5314 / ATCC MYA-2876) (Yeast): ALG13 (Q5ABE5)
- Candida glabrata (strain ATCC 2001 / BCRC 20586 / JCM 3761 / NBRC 0622 / NRRL Y-65 / CBS 138) (Yeast) (Nakaseomyces glabratus): ALG13 (Q6FVR6)
- Cryptococcus deneoformans (strain B-3501A) (Cryptococcus neoformans var. neoformans serotype D): ALG13 (P0CN89)
- Cryptococcus deneoformans (strain JEC21 / ATCC MYA-565) (Cryptococcus neoformans var. neoformans serotype D): ALG13 (P0CN88)
- Debaryomyces hansenii (strain ATCC 36239 / CBS 767 / BCRC 21394 / JCM 1990 / NBRC 0083 / IGC 2968) (Yeast) (Torulaspora hansenii): ALG13 (Q6BST1)
- Eremothecium gossypii (strain ATCC 10895 / CBS 109.51 / FGSC 9923 / NRRL Y-1056) (Yeast) (Ashbya gossypii): ALG13 (Q750J3)
- Homo sapiens (Human): ALG13 (Q9NP73)
- Kluyveromyces lactis (strain ATCC 8585 / CBS 2359 / DSM 70799 / NBRC 1267 / NRRL Y-1140 / WM37) (Yeast) (Candida sphaerica): ALG13 (Q6CXY0)
- Mus musculus (Mouse): Alg13 (Q9D8C3)
- Rattus norvegicus (Rat): Alg13 (Q5I0K7)
- Saccharomyces cerevisiae (strain ATCC 204508 / S288c) (Baker's yeast): ALG13 (P53178)
- Schizosaccharomyces pombe (strain 972 / ATCC 24843) (Fission yeast): alg13 (O14190)
- Yarrowia lipolytica (strain CLIB 122 / E 150) (Yeast) (Candida lipolytica): ALG13 (Q6C3P1)
